CAF40 (SGD:S000005232)
Organism: Saccharomyces cerevisiae S288C
Type: Gene Ontology causal activity model

Annotated activities:
- CAF40 has no recorded molecular function [no data found: GO_REF:0000015]
- CAF40 acts in positive regulation of transcription elongation by RNA polymerase II [direct assay: PMID 21406554]
Other statements:
- CAF40 (part of CCR4-NOT core complex) [physical interaction: PMID 11733989]